Reaction: NADH (MNXM10) + H(+) (MNXM1) + xanthommatin (MNXM4132) = 5,12-Dihydroxanthommatin (MNXM1371648) + NAD(+) (MNXM8)
Mass and charge balanced.
Compounds:
- NADH (MNXM10; chebi:57945), C21H27N7O14P2, charge -2, SMILES NC(=O)C1=CN([C@@H]2O[C@H](COP(=O)([O-])OP(=O)([O-])OC[C@H]3O[C@@H](N4C=NC5=C4N=CN=C5N)[C@H](O)[C@@H]3O)[C@@H](O)[C@H]2O)C=CC1
- H(+) (MNXM1; mnx:PROTON), H, charge 1, SMILES [H+]
- xanthommatin (MNXM4132; metacycM:XANTHOMMATIN), C20H11N3O8, charge -2, SMILES [NH3+][C@@H](CC(=O)C1=CC=CC2=C1N=C1C(=CC(=O)C3=NC(C(=O)[O-])=CC([O-])=C31)O2)C(=O)[O-]
- 5,12-Dihydroxanthommatin (MNXM1371648; seedM:cpd02196), C20H13N3O8, charge -2, SMILES [NH3+]C(CC(=O)C1=CC=CC2=C1N[C-]1C(=CC(=O)C3=[NH+]C(C(=O)[O-])=CC([O-])=C31)O2)C(=O)[O-]
- NAD(+) (MNXM8; chebi:57540), C21H26N7O14P2, charge -1, SMILES NC(=O)C1=CC=C[N+]([C@@H]2O[C@H](COP(=O)([O-])OP(=O)([O-])OC[C@H]3O[C@@H](N4C=NC5=C4N=CN=C5N)[C@H](O)[C@@H]3O)[C@@H](O)[C@H]2O)=C1

The same reaction in each source database:
- ModelSEED: NAD + 5,12-Dihydroxanthommatin = NADH + Xanthommatin

Names: 5,12-dihydroxanthommatin:NAD+ oxidoreductase; R03787; xanthommatin reductase
EC numbers: 1.3.1.41 (xanthommatin reductase)
Source identifiers: ModelSEED rxn02686
MetaNetX MNXR197897
